Organism: Homo sapiens

Regulation collected from pathway and interaction resources:
1. Transcription factors without a cited paper, each regulates transcription of [this gene product]: STAT1 [KEGG, PAZAR, DoRothEA confidence A]

Intercellular roles and location: intracellular

Target: ZNF254
Identifier: O75437
Protein name: Zinc finger protein 254